An enzyme class
Reactions measured:
- Succinyl-CoA + Acetoacetate <-> Succinate + Acetoacetyl-CoA
- Acetate + Succinyl-CoA <-> Acetyl-CoA + Succinate
- Acetyl-CoA + Formate <-> Acetate + Formyl-CoA
- Acetyl-CoA + Propanoate <-> Acetate + Propanoyl-CoA
- Succinyl-CoA + Propanoate <-> Succinate + Propanoyl-CoA
- Acetyl-CoA + Fumarate <-> Acetate + Fumaryl-CoA
- Acetyl-CoA + D-Malate <-> Acetate + D-Malyl-CoA
- Acetyl-CoA + L-Malate <-> Acetate + L-Malyl-CoA
- Acetyl-CoA + Methylsuccinate <-> Acetate + Methylsuccinyl-CoA
- Acetyl-CoA + Oxaloacetate <-> Acetate + Oxaloacetyl-CoA
- Acetate + Glutaryl-CoA <-> Acetyl-CoA + Glutarate

EC 2.8.3.18, succinyl-CoA:acetate CoA-transferase (SABIO-RK enzyme)
Other names: SCACT
Class: Transferases > Transferring sulfur-containing groups > CoA-transferases